prpBCDE
Escherichia coli K-12 MG1655, RegulonDB 14.5

Location: 348682-354592, forward strand
Promoter sequences: the transcription start is the capital letter

Genes in order:
1. prpB (b0331): 2-methylisocitrate lyase
2. prpC (b0333): 2-methylcitrate synthase
3. prpD (b0334): 2-methylcitrate dehydratase
4. prpE (b0335): propionyl-CoA synthetase

Transcription units:
- prpB, prpC, prpD, prpE, from promoter prpBp (sigma54), start -36 from prpB, sequence tgaaattaaacatttaattttattaaggcaattgtggcacaccccttgctttgtctttatCaacgcaaataacaagttgat; activated by PrpR-(2S,3S)-2-methylcitrate, CRP-cyclic-AMP; repressed by Cra. Weak evidence, PMID 19633077, 22579471.
